Polypeptide chain elongation in Xanthomonas oryzae pv. oryzae (strain KACC10331 / KXO85)

Class: Protein biosynthesis

Member: Elongation factor protein EfpL, gene efpL (XOO2905), UniProt Q5GYR2
  Location: Cytoplasm
  Function: Involved in peptide bond synthesis. Alleviates ribosome stalling at di-proline-containing sequences; in rare cases stalled nascent peptides lacking di-Pro can also be rescued.
  Evidence for the pathway: by sequence model
